JNK pathway in CNS pathologies
JNK Pathway in CNS Pathologies. Teresa de los Reyes Corrales, et al. Int J Mol Sci. 2021 Apr;22(8):3883. PMC8070500, F2

JNK pathway in CNS pathologies. (A) JNK integrates a positive loop promoting tumour growth and neurodegeneration. GB cells extend a TM network wrapping the surrounding neurons, promoting glia–neuron signalling communication. TMs filaments deplete neuronal Wg/WNT and Egr/TNF and relocalize Frizzled 1 and Grnd to activate the JNK pathway in tumor cells. JNK activation leads to MMP transcription, required for tumor infiltration into the healthy tissue, which expands the TM network, thereby describing a positive feedback loop. As a result, neurons degenerate. Neurodegeneration is also reinforced by the JNK-Impl2-InR signal in neurons, which alters mitochondrial metabolism and facilitates synapse loss and neuronal death. (B) Neuronal and glial JNK mediates different pathways upon CNS injury. JNK activation in injured axons promotes axon degeneration through the activation of downstream molecules such as ATF3/Hsp27 and KLF9, which in turn inhibit axonal growth or members of the Bcl-2 family to trigger apoptosis. JNK activation in injured axons also promotes microtubule stability and axonal growth through Wnd/MAP3K/DLK-1 phosphorylation. JNK activation in glial cells upon injury is triggered by Draper, and it is required for further Draper activation, as well as for cell-debris removal. JNK activates MMP-1, necessary for glial infiltration for cell-debris clearance. This phagocytic response is necessary for axonal regeneration.

Candidate Homo sapiens genes, from OCR of the figure and alias matching: WG, ATF3, KLF9, MMP1
Candidate Mus musculus genes, from OCR of the figure and alias matching: Tms, Fzd1, Atf3, Klf9
